MNXR143325: Phosphatidylserine decarboxylase yeast specific Golgi

Reaction: 100 CO2 (MNXM13) + Phosphatidylethanolamine (yeast specific) (MNXM90651) = Phosphatidylserine (yeast specific) (MNXM90655)
Not balanced or not checked.
Compounds:
- CO2 (MNXM13; chebi:16526), CO2, charge 0, SMILES O=C=O
- Phosphatidylethanolamine (yeast specific) (MNXM90651; biggM:pe_SC)
- Phosphatidylserine (yeast specific) (MNXM90655; biggM:ps_SC)

The same reaction in each source database:
- BiGG PSERDg_SC (Phosphatidylserine decarboxylase yeast specific Golgi): CO2 CO2 + 0.01 Phosphatidylethanolamine  yeast specific C3740H7244N100O800P100 = H+ + 0.01 Phosphatidylserine  yeast specific C3840H7144N100O1000P100
- BiGG PSERDm_SC (Phosphatidylserine decarboxylase yeast specific mitochondrial): CO2 CO2 + 0.01 Phosphatidylethanolamine  yeast specific C3740H7244N100O800P100 = H+ + 0.01 Phosphatidylserine  yeast specific C3840H7144N100O1000P100
- BiGG PSERDv_SC (Phosphatidylserine decarboxylase yeast specific vacuolar): CO2 CO2 + 0.01 Phosphatidylethanolamine  yeast specific C3740H7244N100O800P100 = H+ + 0.01 Phosphatidylserine  yeast specific C3840H7144N100O1000P100
